The Trp-3 (SPE-41) Interaction Protein (SPE-38) Family (TC 8.A.36)
============================================================

Transporter Classification Database family. Class 8: Accessory Factors Involved in Transport; subclass 8.A: Auxiliary transport proteins.

Despite undergoing normal development and acquiring normal morphology and motility, mutations in spe-38 or trp-3/spe-41 cause identical phenotypes in Caenorhabditis elegans mutant sperm. These mutants fail to fertilize oocytes despite direct contact. SPE-38 is a four-pass transmembrane protein, and TRP-3/SPE-41 is a Ca2+-permeable channel (1.A.4.1.6). Localization of both of these proteins is confined to the membranous organelles (MOs) in undifferentiated spermatids. In mature spermatozoa, SPE-38 is localized to the pseudopod and TRP-3/SPE-41 is localized to the whole plasma membrane. Singaravelu et al. (2012) showed that the dynamic redistribution of TRP-3/SPE-41 from MOs to the plasma membrane is dependent on SPE-38. In spe-38 mutant spermatozoa, TRP-3/SPE-41 is trapped within the MOs and fails to reach the cell surface despite MO fusion with the plasma membrane. The cell surface localization of TRP-3/SPE-41 is regulated by SPE-38 through a direct protein-protein interaction mechanism. Sequences that influence the physical interaction between SPE-38 and TRP-3/SPE-41 have been identified, and these sequences in SPE-38 are required for fertility in transgenic animals. Despite the mislocalization of TRP-3/SPE-41 in spe-38 mutant spermatozoa, ionomycin or thapsigargin induced influx of Ca2+ remained unperturbed. This work revealed a new paradigm for the regulated surface localization of a Ca2+-permeable channel (Singaravelu et al., 2012). Blast searches reveal that Spe-38 is distantly related to 4 TMS proteins from species of Campylobacter (8.A.36.2.1) and other bacteria. These proteins belong to the Etoposide-induced protein 2.4 (EI24) superfamily which is represented in both prokaryote and eukaryotes. Some eukaryotes are ~350aas long; bacterial Cys7 proteins (TC#9.B.7 Duf540) are also members.